5'-Dehydrouridine
KEGG compound C21079
Also called: Uridine-5'-aldehyde

[Reactions]
* UMP + 2-Oxoglutarate + Oxygen <=> 5'-Dehydrouridine + Succinate + CO2 + Orthophosphate (R11053, EC 1.14.11.49)
